RHEA:19477: 4-hydroxybenzoate 3-monooxygenase

Enzyme classification: EC 1.14.13.2, 4-hydroxybenzoate 3-monooxygenase; EC 1.14.13.33, 4-hydroxybenzoate 3-monooxygenase [NAD(P)H]
Equation: 4-hydroxybenzoate + NADPH + O2 + H(+) = 3,4-dihydroxybenzoate + NADP(+) + H2O
Participants:
- 4-hydroxybenzoate: CHEBI:17879; formula C7H5O3, charge -1; SMILES O=C([O-])c1ccc(O)cc1
- NADPH [NADPH(4−)]: CHEBI:57783; formula C21H26N7O17P3, charge -4; SMILES NC(=O)C1=CN([C@@H]2O[C@H](COP(=O)([O-])OP(=O)([O-])OC[C@H]3O[C@@H](n4cnc5c(N)ncnc54)[C@H](OP(=O)([O-])[O-])[C@@H]3O)[C@@H](O)[C@H]2O)C=CC1
- O2 [dioxygen]: CHEBI:15379; formula O2, charge 0; SMILES O=O
- H(+) [hydron]: CHEBI:15378; formula H, charge 1; SMILES [H+]
- 3,4-dihydroxybenzoate: CHEBI:36241; formula C7H5O4, charge -1; SMILES O=C([O-])c1ccc(O)c(O)c1
- NADP(+) [NADP(3−)]: CHEBI:58349; formula C21H25N7O17P3, charge -3; SMILES NC(=O)c1ccc[n+]([C@@H]2O[C@H](COP(=O)([O-])OP(=O)([O-])OC[C@H]3O[C@@H](n4cnc5c(N)ncnc54)[C@H](OP(=O)([O-])[O-])[C@@H]3O)[C@@H](O)[C@H]2O)c1
- H2O [water]: CHEBI:15377; formula H2O, charge 0; SMILES O
Reaction SMILES (left to right): O=C([O-])C1=CC=C(O)C=C1.NC(=O)C1=CN([C@@H]2O[C@H](COP(=O)([O-])OP(=O)([O-])OC[C@H]3O[C@@H](N4C=NC5=C4N=CN=C5N)[C@H](OP(=O)([O-])[O-])[C@@H]3O)[C@@H](O)[C@H]2O)C=CC1.O=O.[H+]>>O=C([O-])C1=CC(O)=C(O)C=C1.NC(=O)C1=CC=C[N+]([C@@H]2O[C@H](COP(=O)([O-])OP(=O)([O-])OC[C@H]3O[C@@H](N4C=NC5=C4N=CN=C5N)[C@H](OP(=O)([O-])[O-])[C@@H]3O)[C@@H](O)[C@H]2O)=C1.[H]O[H]
Status: approved, chemically balanced.
Gene Ontology function: GO:0106356 4-hydroxybenzoate 3-monooxygenase (NADPH) activity
Cross-references: MetaCyc 1.14.13.33-RXN; MetaCyc 4-HYDROXYBENZOATE-3-MONOOXYGENASE-RXN; M-CSA M0131; KEGG R01298

Enzymes curated in Swiss-Prot (8 proteins, 8 organisms):
- Aspergillus niger (strain ATCC MYA-4892 / CBS 513.88 / FGSC A1513): phhA, p-hydroxybenzoate-m-hydroxylase A (A2QGH7; physiological direction left-to-right; experimental)
- Paenibacillus sp: praI, 4-hydroxybenzoate 3-monooxygenase (NAD(P)H) (C4TP09; experimental; PMID:19717587, PMID:34982998)
- Pseudomonas aeruginosa (strain ATCC 15692 / DSM 22644 / CIP 104116 / JCM 14847 / LMG 12228 / 1C / PRS 101 / PAO1): pobA, p-hydroxybenzoate hydroxylase (P20586; experimental; PMID:1910043, PMID:31639299)
- Pseudomonas fluorescens: pobA, p-hydroxybenzoate hydroxylase (P00438; experimental; PMID:10025942, PMID:10493859, PMID:1459126, PMID:7628466, PMID:7756982, PMID:9578477, PMID:9694855)
- Pseudomonas putida (strain ATCC 47054 / DSM 6125 / CFBP 8728 / NCIMB 11950 / KT2440): pobA, p-hydroxybenzoate hydroxylase (Q88H28; experimental; PMID:34982998)
- Acinetobacter baylyi (strain ATCC 33305 / BD413 / ADP1): pobA, p-hydroxybenzoate hydroxylase (Q03298; by similarity)
- Aspergillus nidulans (strain FGSC A4 / ATCC 38163 / CBS 112.46 / NRRL 194 / M139) (Emericella nidulans): ANIA_10952, p-hydroxybenzoate-m-hydroxylase (C8VBV0; physiological direction left-to-right; curator inference; PMID:25479309)
- Rhodococcus jostii (strain RHA1): pobA, p-hydroxybenzoate hydroxylase (C0HMM2; by similarity)

Literature: PMID:8706756, PMID:30879, PMID:15568817, PMID:19717587, PMID:16201756
